Peptidoglycan biosynthesis in Microcystis aeruginosa (strain NIES-843 / IAM M-2473)

Class: Cell wall biogenesis

Member: D-alanine--D-alanine ligase, gene ddl (MAE_24510), UniProt B0JHC1, EC 6.3.2.4
  2 D-alanine + ATP = D-alanyl-D-alanine + ADP + phosphate + H(+) [RHEA:11224]
  Cofactors: Mg(2+), Mn(2+)
  Location: Cytoplasm
  Evidence for the pathway: by sequence model
Member: Phospho-N-acetylmuramoyl-pentapeptide-transferase, gene mraY (MAE_00970), UniProt B0JFF7, EC 2.7.8.13
  UDP-N-acetyl-alpha-D-muramoyl-L-alanyl-gamma-D-glutamyl-meso-2,6-diaminopimeloyl-D-alanyl-D-alanine + di-trans,octa-cis-undecaprenyl phosphate = di-trans,octa-cis-undecaprenyl diphospho-N-acetyl-alpha-D-muramoyl-L-alanyl-D-glutamyl-meso-2,6-diaminopimeloyl-D-alanyl-D-alanine + UMP [RHEA:28386]
  Cofactors: Mg(2+)
  Location: Cell inner membrane; Multi-pass membrane protein
  Function: Catalyzes the initial step of the lipid cycle reactions in the biosynthesis of the cell wall peptidoglycan: transfers peptidoglycan precursor phospho-MurNAc-pentapeptide from UDP-MurNAc-pentapeptide onto the lipid carrier undecaprenyl phosphate, yielding undecaprenyl-pyrophosphoryl-MurNAc-pentapeptide, known as lipid I.
  Evidence for the pathway: by sequence model
Member: UDP-N-acetylmuramate--L-alanine ligase, gene murC (MAE_25040), UniProt B0JHH4, EC 6.3.2.8
  UDP-N-acetyl-alpha-D-muramate + L-alanine + ATP = UDP-N-acetyl-alpha-D-muramoyl-L-alanine + ADP + phosphate + H(+) [RHEA:23372]
  Location: Cytoplasm
  Function: Cell wall formation.
  Evidence for the pathway: by sequence model
Member: UDP-N-acetylmuramoylalanine--D-glutamate ligase, gene murD (MAE_09570), UniProt B0JRM9, EC 6.3.2.9
  UDP-N-acetyl-alpha-D-muramoyl-L-alanine + D-glutamate + ATP = UDP-N-acetyl-alpha-D-muramoyl-L-alanyl-D-glutamate + ADP + phosphate + H(+) [RHEA:16429]
  Location: Cytoplasm
  Function: Cell wall formation. Catalyzes the addition of glutamate to the nucleotide precursor UDP-N-acetylmuramoyl-L-alanine (UMA).
  Evidence for the pathway: by sequence model
Member: UDP-N-acetylglucosamine--N-acetylmuramyl-(pentapeptide) pyrophosphoryl-undecaprenol N-acetylglucosamine transferase, gene murG (MAE_21740), UniProt B0JFZ1, EC 2.4.1.227
  di-trans,octa-cis-undecaprenyl diphospho-N-acetyl-alpha-D-muramoyl-L-alanyl-D-glutamyl-meso-2,6-diaminopimeloyl-D-alanyl-D-alanine + UDP-N-acetyl-alpha-D-glucosamine = di-trans,octa-cis-undecaprenyl diphospho-[N-acetyl-alpha-D-glucosaminyl-(1->4)]-N-acetyl-alpha-D-muramoyl-L-alanyl-D-glutamyl-meso-2,6-diaminopimeloyl-D-alanyl-D-alanine + UDP + H(+) [RHEA:31227]
  Location: Cell inner membrane; Peripheral membrane protein; Cytoplasmic side
  Evidence for the pathway: by sequence model
Member: Glutamate racemase, gene murI (MAE_55590), UniProt B0JGW5, EC 5.1.1.3
  L-glutamate = D-glutamate [RHEA:12813]
  Function: Provides the (R)-glutamate required for cell wall biosynthesis.
  Evidence for the pathway: by sequence model
